p-Hydroxybenzaldehyde (cpd00484) in ModelSEED biochemistry

formula C7H6O2, charge 0, mass 122.0; SMILES O=Cc1ccc(O)cc1; InChIKey RGHHSNMVTDWUBI-UHFFFAOYSA-N

Synonyms: 4-Hydroxybenzaldehyde; 4-formylphenol; 4-hydroxybenzaldehyde; p-formylphenol

KEGG C00633; MetaCyc 4-HYDROXYBENZALDEHYDE; ChEBI 17597; BiGG 4hbald

Formed in:
- H+ + 4-Hydroxybenzoylformate => CO2 + p-Hydroxybenzaldehyde (rxn01933, EC 4.1.1.7)
- O2 + H+ + (S)-4-Hydroxymandelate => CO2 + H2O2 + p-Hydroxybenzaldehyde (rxn01934, EC 1.1.3.19)
- (S)-4-Hydroxymandelonitrile <=> HCN + p-Hydroxybenzaldehyde (rxn01935, EC 4.1.2.11)
- O2 + 4,4'-Dihydroxy-alpha-methylstilbene => p-Hydroxybenzaldehyde + 4'-Hydroxyacetophenone (rxn04695, EC 1.3.-.-)
- H2O + 4-Hydroxybenzoate + A <=> O2 + p-Hydroxybenzaldehyde + AH2 (rxn05959, EC 1.14.99.-)
- H2O + p-Cresol + Ferredoxin <=> p-Hydroxybenzaldehyde + Reducedferredoxin (rxn06214, EC 1.17.99.1)
- H2O + p-Cresol + A <=> p-Hydroxybenzaldehyde + AH2 (rxn07206, EC 1.17.99.1)
- H2O + p-Cresol + 4 Ferredoxin <=> p-Hydroxybenzaldehyde + 4 Reducedferredoxin (rxn11963, EC 1.17.99.1)
- NAD + 4-Hydroxy-benzylalcohol <=> NADH + H+ + p-Hydroxybenzaldehyde (rxn12239)
- 4-hydroxyphenyl-beta-hydroxypropionyl-coa <=> Acetyl-CoA + H+ + p-Hydroxybenzaldehyde (rxn12248)
- H2O + 4-Coumaroyl-CoA <=> Acetyl-CoA + p-Hydroxybenzaldehyde (rxn12676)
- H2O + p-Cresol + 4 Oxidizedferredoxin <=> 4 H+ + p-Hydroxybenzaldehyde + 4 Reducedferredoxin (rxn14227, EC 1.17.99.1)
- H2O + p-Cresol + Acceptor <=> 2 H+ + p-Hydroxybenzaldehyde + Donor-H2 (rxn17194, EC 1.17.99.1)
- O2 + Resveratrol => p-Hydroxybenzaldehyde + Protocatechualdehyde (rxn22221, EC 1.13.11.-)
- 3-(4-hydroxyphenyl)-3-hydroxy-propanoyl-CoA <=> Acetyl-CoA + p-Hydroxybenzaldehyde (rxn23641, EC 4.1.2.-)
- H2O + 4-Coumarate <=> Acetate + p-Hydroxybenzaldehyde (rxn25201, EC 3.5.1.-)
- H2O + Taxiphyllin <=> HCN + beta-D-Glucose + p-Hydroxybenzaldehyde (rxn37735, EC 3.2.1.21)
- H2O + p-Cresol + 4 Oxidized-Azurins <=> 4 H+ + p-Hydroxybenzaldehyde + 4 Reduced-Azurins (rxn44055, EC 1.17.9.1)
- 4-Hydroxy-benzylalcohol + 2 Oxidized-Azurins <=> 2 H+ + p-Hydroxybenzaldehyde + 2 Reduced-Azurins (rxn47429)
- H2O + Taxiphyllin <=> D-Glucose + HCN + p-Hydroxybenzaldehyde (rxn48470)
- H2O + p-Cresol + 4 Oxidized azurin <=> 4 H+ + p-Hydroxybenzaldehyde + 4 Reduced azurin (rxn48958)
- 3-hydroxy-3-(4-hydroxyphenyl)propanoyl-CoA <=> Acetyl-CoA + p-Hydroxybenzaldehyde (rxn51292)
- 2 Oxidized azurin <=> 2 H+ + p-Hydroxybenzaldehyde + 2 Reduced azurin (rxn54193)
- ATP + NADPH + H+ + 4-Hydroxybenzoate <=> NADP + PPi + AMP + p-Hydroxybenzaldehyde (rxn56621)
Consumed in:
- H2O + NAD + p-Hydroxybenzaldehyde => NADH + 2 H+ + 4-Hydroxybenzoate (rxn00957, EC 1.2.1.28, 1.2.1.64)
- H2O + NADP + p-Hydroxybenzaldehyde => NADPH + 2 H+ + 4-Hydroxybenzoate (rxn00958, EC 1.2.1.7)
- H2O + p-Hydroxybenzaldehyde + NAD-P-OR-NOP <=> 2 H+ + 4-Hydroxybenzoate + NADH-P-OR-NOP (rxn23643, EC 1.2.1.-)
- O2 + p-Hydroxybenzaldehyde + Reduced-Flavoproteins <=> H2O + H+ + Protocatechualdehyde + Oxidized-Flavoproteins (rxn25202, EC 1.14.14.1)
- O2 + p-Hydroxybenzaldehyde + Reduced flavin <=> H2O + H+ + Flavin + Protocatechualdehyde (rxn42233)